Curated chemical-gene interactions, Comparative Toxicogenomics Database
Organism: Mus musculus

The compound results in increased activity of protein:
- Taar1 (PMID 19725810)

Interactions in context:
- [the compound results in increased activity of TAAR1 protein] which results in increased abundance of Cyclic AMP (PMID 19725810)

Compound: O-methyltyramine (MeSH C008510)
